MED17: pathway-derived functional interactions
Reactome functional interaction network. Organism: Homo sapiens.

- MED17 acts on and is inhibited (-) by [activation, inhibition] TGFB1, TNF, WNT1, WNT10B.
- MED17 inhibits (-) and is acted on by [activation, inhibition, same reaction] CEBPA.
- MED17 is acted on by [activation] AJUBA.
- MED17 is acted on by [expression control] ELK4.
- MED17 is functionally linked, without direction, to [same complex, same reaction, shared input] CREBBP, HELZ2, MED1, NCOA1, NCOA2, NCOA6, RXRA.
- MED17 is functionally linked, without direction, to [same complex, shared input] ASH2L, CCNC, CDK8, DPY30, EP300, FAM120B, H3-3A, H3C1, H3C15, H4C1, KDM6A, KMT2D, MED10, MED12, MED13, MED14, MED15, MED16, MED20, MED23, MED24, MED25, MED26, MED27, MED30, MED31, MED4, MED6, MED7, MED8, NCOA3, NCOA4, PAGR1, PAXIP1, PPARG, PPARGC1A, PPARGC1B, RBBP5, THRAP3, WDR5.
- MED17 is functionally linked, without direction, to [same complex] CDK19, MED11, MED13L, MED18, MED19, MED21, MED22, MED28, MED29, MED9.
- MED17 is functionally linked, without direction, to [same reaction] CARM1, CCND3, CDK4, CEBPB, CHD9, EBF1, PPARA, SMARCD3, TBL1X, TBL1XR1, TGS1.
- MED17 is functionally linked, without direction, to [shared input] FABP4, HDAC3, NCOR1, NCOR2.
- MED17 is inhibited by (-) [inhibition] CDK5.